Pathway figure: Model of ADAM‐17/EGFR signalling axis activation induced by deoxycholic acid in intestinal carcinogenesis
Paper: Deoxycholic acid activates epidermal growth factor receptor and promotes intestinal carcinogenesis by ADAM17‐dependent ligand release. Wenxiao Dong, et al. J Cell Mol Med. 2018 Sep;22(9):4263-4273. PMC6111862, F6
Candidate Homo sapiens genes, from OCR of the figure and alias matching: AREG, ADAM17, EGFR

Caption: Model of ADAM‐17/EGFR signalling axis activation induced by deoxycholic acid in intestinal carcinogenesis. DCA stimulates ADAM‐17 activation and AREG release, which is required for EGF receptor activation, EGFR/Akt signalling pathway activation and apoptosis resistance in intestinal tumour cells. ADAM‐17, a disintegrin and metalloprotease domain‐containing protein 17; AREG, amphiregulin; DCA, deoxycholic acid; EGFR, epidermal growth factor receptor [Colour figure can be viewed at http://wileyonlinelibrary.com]
